RHEA:50108: taurine + hexadecanoyl-CoA = N-hexadecanoyl-taurine + CoA + H(+)

Left side:
- taurine [taurine zwitterion]: CHEBI:507393; formula C2H7NO3S, charge 0; SMILES [NH3+]CCS(=O)(=O)[O-]
- hexadecanoyl-CoA [palmitoyl-CoA(4−)]: CHEBI:57379; formula C37H62N7O17P3S, charge -4; SMILES CCCCCCCCCCCCCCCC(=O)SCCNC(=O)CCNC(=O)[C@H](O)C(C)(C)COP(=O)([O-])OP(=O)([O-])OC[C@H]1O[C@@H](n2cnc3c(N)ncnc32)[C@H](O)[C@@H]1OP(=O)([O-])[O-]
Right side:
- N-hexadecanoyl-taurine [N-hexadecanoyltaurine(1−)]: CHEBI:132045; formula C18H36NO4S, charge -1; SMILES CCCCCCCCCCCCCCCC(=O)NCCS(=O)(=O)[O-]
- CoA [coenzyme A(4−)]: CHEBI:57287; formula C21H32N7O16P3S, charge -4; SMILES CC(C)(COP(=O)([O-])OP(=O)([O-])OC[C@H]1O[C@@H](n2cnc3c(N)ncnc32)[C@H](O)[C@@H]1OP(=O)([O-])[O-])[C@@H](O)C(=O)NCCC(=O)NCCS
- H(+) [hydron]: CHEBI:15378; formula H, charge 1; SMILES [H+]
Reaction SMILES (left to right): [NH3+]CCS(=O)(=O)[O-].CCCCCCCCCCCCCCCC(=O)SCCNC(=O)CCNC(=O)[C@H](O)C(C)(C)COP(=O)([O-])OP(=O)([O-])OC[C@H]1O[C@@H](N2C=NC3=C2N=CN=C3N)[C@H](O)[C@@H]1OP(=O)([O-])[O-]>>CCCCCCCCCCCCCCCC(=O)NCCS(=O)(=O)[O-].CC(C)(COP(=O)([O-])OP(=O)([O-])OC[C@H]1O[C@@H](N2C=NC3=C2N=CN=C3N)[C@H](O)[C@@H]1OP(=O)([O-])[O-])[C@@H](O)C(=O)NCCC(=O)NCCS.[H+]
Status: approved, chemically balanced.
Specific form of: a fatty acyl-CoA + taurine = an N-fatty acyl-taurine + CoA + H(+) (RHEA:50092)

Enzymes curated in Swiss-Prot (1 proteins, 1 organisms):
- Mus musculus (Mouse): Acnat1, Acyl-coenzyme A amino acid N-acyltransferase 1 (A2AKK5; experimental; PMID:17116739)

Literature: PMID:17116739
